Compound: Aclacinomycin A
KEGG compound C18638

[Properties]
* Formula: C42H53NO15
* Exact mass: 811.3415
* Mol weight: 811.87

[Reactions]
* Aclacinomycin N + Oxygen <=> Aclacinomycin A + Hydrogen peroxide (R09334, EC 1.1.3.45)
* Aclacinomycin A + Oxygen <=> Aclacinomycin Y + Hydrogen peroxide (R09335, EC 1.3.3.14)

[Pathways]
* Biosynthesis of type II polyketide products (map01057)
* Biosynthesis of secondary metabolites (map01110)

[Classification]
* Lipids > PK  Polyketides > PK13 Aromatic polyketides > PK1305 Anthracyclinones
* Secondary metabolites in pathway maps [br08011.html] > Biosynthetic pathways and modules of secondary metabolites

[Comment]
* Same as: D02756 G09914

[Cross-references]
* CAS: 57576-44-0
* PubChem: 124489312
* KNApSAcK: C00018065
